Innate immune signaling pathways and antagonism by PEDV and PDCoV proteins
PEDV and PDCoV Pathogenesis: The Interplay Between Host Innate Immune Responses and Porcine Enteric Coronaviruses. Surapong Koonpaew, et al. Front Vet Sci. 2019;6:34. PMC6395401, F2

Innate immune signaling pathways and antagonism by PEDV and PDCoV proteins. Following the cellular receptor-mediated entry into the target cells, the genomic RNAs of both PEDV and PDCoV are released into the cytosol by viral-host membrane fusion. During the cytokine induction phase, the presence of the virus-derived RNA genome as well as other replicative RNA intermediates are sensed by both the endosomal TLRs (TLR3, 7/8) and cytosolic RLRs (RIG-I and MDA5). The recognition of the virus-derived RNAs by these receptors triggers a cascade of signaling molecule activation leading to a nuclear translocation of the key transcription factors including NF-κB, IRF1, IRF3, and IRF7. Inside the nucleus, the binding of these transcription factors to their respective PRD regions drives the production of type I and type III IFNs, and pro-inflammatory cytokines which are then secreted into the extracellular space. Subsequently, in the signaling phase, the engagement of both type I and III IFNs to their cognate receptors in both autocrine and paracrine manner induces the activation of JAK/STAT pathway leading to nuclear translocation of the ISGF3 complex as well as the subsequent production of the interferon stimulating genes (ISGs) (A). These ISGs confer the cells with an anti-viral state. In order to ensure the establishment of a successful infection, both PEDV and PDCoV either produce viral proteins (shown in red for those of PEDV and in yellow of PDCoV) to directly antagonize various critical steps of both IFN induction and signaling or affect indirectly the host cell anti-viral signaling cascades (B).
